EC 3.2.1.51: alpha-L-fucosidase (BRENDA) (part 3 of 8)
Reaction: an alpha-L-fucoside + H2O = L-fucose + an alcohol

Protein in Saccharolobus solfataricus: studied in [Cobucci-Ponzano 2003a, Rosano 2004, Cobucci-Ponzano 2005, Cobucci-Ponzano 2008, Cobucci-Ponzano 2006]; P2 and MT4 [Cobucci-Ponzano 2003b]
Reaction and mechanism in Saccharolobus solfataricus: an alpha-L-fucoside + H2O = L-fucose + an alcohol (mechanism) [Cobucci-Ponzano 2003a]
Substrates and products in Saccharolobus solfataricus: p-nitrophenyl alpha-L-fucoside + H2O -> p-nitrophenol + alpha-L-fucose [Cobucci-Ponzano 2003a]; Two specific mutations, designed on the basis of the programmed -1 frameshifting mechanism, promotes transfucosylation reactions by following a retaining reaction mechanism. [Cobucci-Ponzano 2003b]; p-nitrophenyl alpha-L-fucoside + H2O -> p-nitrophenol + alpha-L-fucose (fase II, not: fase I) [Cobucci-Ponzano 2003b]; 4-nitrophenyl-alpha-L-fucopyranoside + H2O -> 4-nitrophenol + alpha-L-fucose [Cobucci-Ponzano 2005, Cobucci-Ponzano 2008]; 4-nitrophenyl-alpha-L-fucopyranoside + N-acetyl-D-glucosamine + H2O -> 4-nitrophenol + alpha-L-fucose-(1-3)-D-GlcNAc (catalytic residues Asp242, Glu58, and Glu292) [Cobucci-Ponzano 2008]; alpha-L-Fuc-(1-3)-a-L-Fuc-O-4-NP + H2O -> ? [Cobucci-Ponzano 2008]; alpha-L-Fuc-(1-3)-alpha-L-Fuc-O-4-nitrophenyl ester + H2O -> ? [Cobucci-Ponzano 2008]; 4-nitrophenyl-alpha-L-fucoside + H2O -> alpha-L-fucopyranose + 4-nitrophenol [Cobucci-Ponzano 2006]; 4-nitrophenyl-alpha-L-arabinoside, 4-nitrophenyl-alpha-L-rhamnoside, 4-nitrophenyl-alpha-D-glucoside, 4-nitrophenyl-alpha-D-xyloside, 4-nitrophenyl-alpha-D-galactoside and 4-nitrophenyl-alpha-D-mannoside are not substrates for wild-type and mutant fucA1B [Cobucci-Ponzano 2006]
KM in Saccharolobus solfataricus: 0.028 mM for p-nitrophenyl alpha-L-fucoside (pH 6.3, 65°C) [Cobucci-Ponzano 2003b]; 0.028 mM for 4-nitrophenyl-alpha-L-fucopyranoside (pH 6.3, 65°C, wild-type enzyme) [Cobucci-Ponzano 2005]; 0.033 mM for 4-nitrophenyl-alpha-L-fucopyranoside (pH 6.3, 65°C, mutant enzyme D146G) [Cobucci-Ponzano 2005]; 0.056 mM for 4-nitrophenyl-alpha-L-fucopyranoside (pH 6.3, 65°C, mutant enzyme E292G) [Cobucci-Ponzano 2005]; 0.088 mM for 4-nitrophenyl-alpha-L-fucopyranoside (pH 6.3, 65°C, mutant enzyme D124G) [Cobucci-Ponzano 2005]; 0.26 mM for 4-nitrophenyl-alpha-L-fucopyranoside (pH5.0, 65°C, wild-type enzyme) [Cobucci-Ponzano 2005]; 4.37 mM for 4-nitrophenyl-alpha-L-fucopyranoside (pH5.0, 65°C, mutant enzyme H46G) [Cobucci-Ponzano 2005]; 17 mM for 4-nitrophenyl-alpha-L-fucopyranoside (pH 6.3, 65°C, mutant enzyme H46G) [Cobucci-Ponzano 2005]; 0.028 mM for 4-nitrophenyl-alpha-L-fucopyranoside (wild-type enzyme) [Cobucci-Ponzano 2008]; 0.028 mM for 4-nitrophenyl-alpha-L-fucopyranoside (wild-type, at pH 6.3, in the presence of sodium phosphate) [Cobucci-Ponzano 2008]; 0.033 mM for 4-nitrophenyl-alpha-L-fucopyranoside (mutant D146G) [Cobucci-Ponzano 2008]; 0.033 mM for 4-nitrophenyl-alpha-L-fucopyranoside (mutant enzyme D146G) [Cobucci-Ponzano 2008]; 0.06 mM for 4-nitrophenyl-alpha-L-fucopyranoside (mutant E292G, at pH 6.3, in the presence of sodium phosphate) [Cobucci-Ponzano 2008]; 0.06 mM for 4-nitrophenyl-alpha-L-fucopyranoside (mutant enzyme E292G) [Cobucci-Ponzano 2008]; 0.09 mM for 4-nitrophenyl-alpha-L-fucopyranoside (mutant D124G) [Cobucci-Ponzano 2008]; 0.09 mM for 4-nitrophenyl-alpha-L-fucopyranoside (mutant E292G, at pH 4.6, in the presence of sodium acetate) [Cobucci-Ponzano 2008]; 0.09 mM for 4-nitrophenyl-alpha-L-fucopyranoside (mutant enzyme D124G) [Cobucci-Ponzano 2008]; 0.26 mM for 4-nitrophenyl-alpha-L-fucopyranoside (wild-type, at pH 5.0, in the presence of sodium citrate) [Cobucci-Ponzano 2008]; 0.6 mM for 4-nitrophenyl-alpha-L-fucopyranoside (mutant E58G, at pH 4.6, in the presence of sodium acetate) [Cobucci-Ponzano 2008]; 1.1 mM for 4-nitrophenyl-alpha-L-fucopyranoside (mutant E58G, at pH 4.6, in the presence of sodium formate) [Cobucci-Ponzano 2008]; 1.6 mM for 4-nitrophenyl-alpha-L-fucopyranoside (mutant E58G, at pH 4.6, in the presence of sodium citrate) [Cobucci-Ponzano 2008]; 2.9 mM for 4-nitrophenyl-alpha-L-fucopyranoside (mutant E58G, at pH 6.3, in the presence of sodium phosphate and NaN3) [Cobucci-Ponzano 2008]
KM in Saccharolobus solfataricus: 17 mM for 4-nitrophenyl-alpha-L-fucopyranoside (mutant enzyme H46G) [Cobucci-Ponzano 2008]; 17 mM for 4-nitrophenyl-alpha-L-fucopyranoside (mutant H46G) [Cobucci-Ponzano 2008]; 0.0287 mM for 4-nitrophenyl-alpha-L-fucoside (wild-type and mutant fucA1B) [Cobucci-Ponzano 2006]
kcat in Saccharolobus solfataricus: 0.24 s-1 for p-nitrophenyl alpha-L-fucoside (pH 6.5, 65°C, D242G mutant) [Cobucci-Ponzano 2003a]; 245 s-1 for p-nitrophenyl alpha-L-fucoside (pH 6.5, 65°C, wild-type enzyme) [Cobucci-Ponzano 2003a]; 287 s-1 for p-nitrophenyl alpha-L-fucoside (pH 6.3, 65°C) [Cobucci-Ponzano 2003b]; 1.96 s-1 for 4-nitrophenyl-alpha-L-fucopyranoside (pH 6.3, 65°C, mutant enzyme E292G) [Cobucci-Ponzano 2005]; 224 s-1 for 4-nitrophenyl-alpha-L-fucopyranoside (pH 6.3, 65°C, mutant enzyme D146G) [Cobucci-Ponzano 2005]; 240 s-1 for 4-nitrophenyl-alpha-L-fucopyranoside (pH 6.3, 65°C, mutant enzyme D124G) [Cobucci-Ponzano 2005]; 287 s-1 for 4-nitrophenyl-alpha-L-fucopyranoside (pH 6.3, 65°C, wild-type enzyme) [Cobucci-Ponzano 2005]; 419 s-1 for 4-nitrophenyl-alpha-L-fucopyranoside (pH 6.3, 65°C, mutant enzyme E292G) [Cobucci-Ponzano 2005]; 419 s-1 for 4-nitrophenyl-alpha-L-fucopyranoside (pH 6.3, 65°C, mutant enzyme H46G) [Cobucci-Ponzano 2005]; 430 s-1 for 4-nitrophenyl-alpha-L-fucopyranoside (pH5.0, 65°C, wild-type enzyme) [Cobucci-Ponzano 2005]; 495 s-1 for 4-nitrophenyl-alpha-L-fucopyranoside (pH5.0, 65°C, mutant enzyme H46G) [Cobucci-Ponzano 2005]; 0.24 s-1 for 4-nitrophenyl-alpha-L-fucopyranoside (mutant D242G) [Cobucci-Ponzano 2008]; 0.24 s-1 for 4-nitrophenyl-alpha-L-fucopyranoside (mutant enzyme D242G) [Cobucci-Ponzano 2008]; 1.86 s-1 for 4-nitrophenyl-alpha-L-fucopyranoside (mutant E292G at pH 6.3 in the presence of sodium phosphate or at pH 4.6 in the presence of sodium acetate) [Cobucci-Ponzano 2008]; 1.86 s-1 for 4-nitrophenyl-alpha-L-fucopyranoside (mutant enzyme E292G) [Cobucci-Ponzano 2008]; 9.66 s-1 for 4-nitrophenyl-alpha-L-fucopyranoside (mutant D242G, in the presence of 2 M sodium azide) [Cobucci-Ponzano 2008]; 143 s-1 for 4-nitrophenyl-alpha-L-fucopyranoside (mutant E58G, at pH 4.6, in the presence of sodium citrate) [Cobucci-Ponzano 2008]; 224 s-1 for 4-nitrophenyl-alpha-L-fucopyranoside (mutant D146G) [Cobucci-Ponzano 2008]; 224 s-1 for 4-nitrophenyl-alpha-L-fucopyranoside (mutant enzyme D146G) [Cobucci-Ponzano 2008]; 240 s-1 for 4-nitrophenyl-alpha-L-fucopyranoside (mutant D124G) [Cobucci-Ponzano 2008]; 240 s-1 for 4-nitrophenyl-alpha-L-fucopyranoside (mutant enzyme D124G) [Cobucci-Ponzano 2008]; 287 s-1 for 4-nitrophenyl-alpha-L-fucopyranoside (wild-type enzyme) [Cobucci-Ponzano 2008]; 287 s-1 for 4-nitrophenyl-alpha-L-fucopyranoside (wild-type, at pH 6.3, in the presence of sodium phosphate) [Cobucci-Ponzano 2008]; 419 s-1 for 4-nitrophenyl-alpha-L-fucopyranoside (mutant enzyme H46G) [Cobucci-Ponzano 2008]
kcat in Saccharolobus solfataricus: 419 s-1 for 4-nitrophenyl-alpha-L-fucopyranoside (mutant H46G) [Cobucci-Ponzano 2008]; 430 s-1 for 4-nitrophenyl-alpha-L-fucopyranoside (wild-type, at pH 5.0) [Cobucci-Ponzano 2008]; 586 s-1 for 4-nitrophenyl-alpha-L-fucopyranoside (mutant E58G, at pH 4.6, in the presence of sodium acetate) [Cobucci-Ponzano 2008]; 679 s-1 for 4-nitrophenyl-alpha-L-fucopyranoside (mutant E58G, at pH 6.3, in the presence of sodium phosphate and NaN3) [Cobucci-Ponzano 2008]; 846 s-1 for 4-nitrophenyl-alpha-L-fucopyranoside (mutant E58G, at pH 4.6, in the presence of sodium formate) [Cobucci-Ponzano 2008]; 137 s-1 for 4-nitrophenyl-alpha-L-fucoside (mutant fucA1B) [Cobucci-Ponzano 2006]; 287 s-1 for 4-nitrophenyl-alpha-L-fucoside (wild-type) [Cobucci-Ponzano 2006]
Specific activity in Saccharolobus solfataricus: 32.1 µmol/min/mg (recombinant enzyme) [Cobucci-Ponzano 2003b]
Variants in Saccharolobus solfataricus: D242G (azide activates the mutant, while it does not activate the wild-type enzyme, formate activates mutant higher than wild-type enzyme, the reaction catalysed by the mutant depends less on temperature) [Cobucci-Ponzano 2003a]; D124G (kcat/Km at 65°C and pH 6.3 is 3.7fold lower than the wild-type value) [Cobucci-Ponzano 2005]; D146G (kcat/Km at 65°C and pH 6.3 is 1.5fold lower than the wild-type value) [Cobucci-Ponzano 2005]; E292G (kcat/Km at 65°C and pH 6.3 is 310.6fold lower than the wild-type value) [Cobucci-Ponzano 2005]; E292G (kcat/Km at 65°C and pH 6.3 is 310.6fold lower than wild-type value) [Cobucci-Ponzano 2005]; E58G (kcat/Km at 65°C and pH 6.3 is 1897fold lower than the wild-type value) [Cobucci-Ponzano 2005]; E58G (kcat/Km is 10.8-3897fold lower than wild-type value depending on pH-value and buffer) [Cobucci-Ponzano 2005]; H123G (kcat/Km at 65°C and pH 6.3 is 1719.8fold lower than the wild-type value) [Cobucci-Ponzano 2005]; H46G (kcat/Km at 65°C and pH 6.3 is 410fold lower than the wild-type value) [Cobucci-Ponzano 2005]; D124G (activity is not significantly affected) [Cobucci-Ponzano 2008]; D124G (kcat/KM for 4-nitrophenyl-alpha-L-fucopyranoside is 3.7fold lower than wild-type value) [Cobucci-Ponzano 2008]; D146G (activity is not significantly affected) [Cobucci-Ponzano 2008]; D146G (kcat/KM for 4-nitrophenyl-alpha-L-fucopyranoside is 1.5fold lower than wild-type value) [Cobucci-Ponzano 2008]; D242G (inactive, reactivating in the presence of sodium azide or sodium formate, reactivated enzyme maintains its thermophilicity) [Cobucci-Ponzano 2008]; D242G (turnover number on 4-nitrophenyl-alpha-L-fucopyranoside is 0.0012times that of the wild type activity, 40fold reactivation by azide. The fucosyl-azide product obtained by the D242G mutant is in the inverted (beta-L-) configuration when compared with the substrate) [Cobucci-Ponzano 2008]; E292G (affects catalysis severely, unchanged affinity for 4-nitrophenyl-alpha-L-fucopyranoside but a 154fold reduction in the turnover number) [Cobucci-Ponzano 2008]; E292G (kcat/KM for 4-nitrophenyl-alpha-L-fucopyranoside is 311fold lower than wild-type value) [Cobucci-Ponzano 2008]; E58G (affects catalysis severely) [Cobucci-Ponzano 2008]; E58G (kcat/KM for 4-nitrophenyl-alpha-L-fucopyranoside is 5395fold lower than wild-type value) [Cobucci-Ponzano 2008]; H123G (affinity for the substrate is remarkably different from that of the wild-type) [Cobucci-Ponzano 2008]; H123G (kcat/KM for 4-nitrophenyl-alpha-L-fucopyranoside is 2929fold lower than wild-type value) [Cobucci-Ponzano 2008]
Variants in Saccharolobus solfataricus: H46G (affinity for the substrate is remarkably different from that of the wild-type, 607fold increase in the KM) [Cobucci-Ponzano 2008]; H46G (kcat/KM for 4-nitrophenyl-alpha-L-fucopyranoside is 410fold lower than wild-type value) [Cobucci-Ponzano 2008]; mutations of the catalytic residues with non-nucleophilic amino acids lead to strong reduction or even abolition of the enzymatic activity. Mutants can be reactivated in the presence of external nucleophiles such as sodium azide [Cobucci-Ponzano 2008]; slippery sequence in fucA1 A-AAA-AAT mutated in A-AAG-AAG-T (mutant fucA1B), shows reduced shifting efficiency. Sequence A-AAA-AAT mutated into A-AAG-AAT (single mutant fucA1sm) and C-AAGAAC (triple mutant fucA1tm). Mutant fucA1sm canceles the frameshifting site A and, in the same time, enhances the frameshifting efficiency of site B. In mutant fucA1tm abolished frameshifting [Cobucci-Ponzano 2006]
Subunits in Saccharolobus solfataricus: decamer (10 * 57000, recombinant enzyme) [Cobucci-Ponzano 2003b]; nonamer (9 * 57400, calculated from sequence) [Rosano 2004]; nonamer (9 * 57000) [Cobucci-Ponzano 2008]
Molecular weight in Saccharolobus solfataricus: 57000 Da (10 * 57000, recombinant enzyme) [Cobucci-Ponzano 2003b]; 508000 Da (gel filtration, recombinant enzyme) [Cobucci-Ponzano 2003b]; 57400 Da (9 * 57400, calculated from sequence) [Rosano 2004]; 473000 Da (gel filtration) [Rosano 2004]; 57000 Da (9 * 57000) [Cobucci-Ponzano 2008]; 38100 Da (originates from the translational termination of the ribosome at the OCH codon of the fucA1 N-terminal ORF, Western blot analysis) [Cobucci-Ponzano 2006]; 78700 Da (originates from frameshifting in either site A or B of fucA1, Western blot analysis) [Cobucci-Ponzano 2006]; 97000 Da (Western blot analysis) [Cobucci-Ponzano 2006]; 508000 Da (mutant fucA1B, gel filtration) [Cobucci-Ponzano 2006]
pH optimum in Saccharolobus solfataricus: 3.3-6.3 (65°C) [Cobucci-Ponzano 2003b]
pH range in Saccharolobus solfataricus: 4.6-6.3 [Cobucci-Ponzano 2008]
Temperature optimum in Saccharolobus solfataricus: 95 °C (the activity increases sharply up to the optimal temperature of 95°C, the highest temperature tested) [Cobucci-Ponzano 2003b]; 95 °C [Cobucci-Ponzano 2008]
Temperature range in Saccharolobus solfataricus: comparison of temperature range depending of wild-type and mutant enzyme, the reaction catalyzed by the mutant D242G depends less on temperature [Cobucci-Ponzano 2003a]
Thermal stability in Saccharolobus solfataricus: 75 °C (high stability) [Cobucci-Ponzano 2003b]; 80 °C (60% residual activity after 2 h) [Cobucci-Ponzano 2003b]; 80 °C (2 h, 40% loss of activity) [Cobucci-Ponzano 2008]; 80 °C (displays high stability maintaining 60% of the residual activity after 2 h) [Cobucci-Ponzano 2008]
Crystal structure in Saccharolobus solfataricus: recombinant enzyme, vapor diffusion method [Rosano 2004]
Cloning in Saccharolobus solfataricus: expression in Escherichia coli [Cobucci-Ponzano 2003b, Rosano 2004, Cobucci-Ponzano 2008]; expressed in Escherichia coli [Cobucci-Ponzano 2008]; wild-type and mutants as GST fusions expressed in Escherichia coli strain BL21(RB791) [Cobucci-Ponzano 2006]
Purification in Saccharolobus solfataricus: recombinant [Rosano 2004]; by GST purification system, mutant fucA1B purified up to 95% [Cobucci-Ponzano 2006]
Names used in Saccharolobus solfataricus: alpha-fuc (encoded by an interrupted gene) [Cobucci-Ponzano 2008]; alpha-fuc [Cobucci-Ponzano 2006]

Protein in Bos taurus: bovine [Levvy 1961, Dumas 1992, Srivastava 1986, Jauhiainen 1986]; studied in [Blaser 2000, Laroche 2006, Dubernet 2006, Moreno-Clavijo 2009, El-Shahawi 2009]; comparative and phylogenetic analysis of alpha-L-fucosidase genes [Intra 2007]
Substrates and products in Bos taurus: 4-nitrophenyl-alpha-L-fucopyranoside + H2O -> 4-nitrophenol + alpha-L-fucose [Levvy 1961, Dumas 1992, Jauhiainen 1986]; 4-methylumbelliferyl-alpha-L-fucopyranoside + H2O -> 4-methylumbelliferone + alpha-L-fucose (induces acrosome reaction of guinea pig spermatozoa) [Srivastava 1986]; p-nitrophenyl alpha-L-fucoside + H2O -> p-nitrophenol + alpha-L-fucose [Blaser 2000, Laroche 2006]
Inhibitors (-) in Bos taurus: 2-(hydroxymethyl)-5-methylpyrrolidine-3,4-diol (competitive or uncompetitive inhibition, Ki: 0.004-26 mM, depending on conformation) [Dumas 1992]; 2-methyltetrahydro-2H-pyran-3,4-diol (uncompetitive inhibition, Ki: 23 mM) [Dumas 1992]; 2-phenyl-tetrahydro-2H-pyran-3,4-diol (uncompetitive inhibition, Ki: 22-83 mM, depending on conformation) [Dumas 1992]; 4-hydroxy-2-methyltetrahydro-2H-pyran-3-yl acetate (competitive inhibition, Ki: 0.09 mM) [Dumas 1992]; 5-(hydroxymethyl)pyrrolidine-2,3,4-triol (competitive inhibition, Ki: 0.91 mM) [Dumas 1992]; alpha-L-fucose (competitive inhibition, Ki: 0.3 mM) [Dumas 1992]; D-1-deoxymannojirimycin (competitive inhibition, Ki: 0.03 mM) [Dumas 1992]; D-1-deoxyrhamnojirimycin (competitive inhibition, Ki: 0.011 mM) [Dumas 1992]; D-1-deoxytalonojirimycin (competitive inhibition, Ki: 0.053 mM) [Dumas 1992]; D-fucal (uncompetitive inhibition, Ki: 35 mM) [Dumas 1992]; L-1-deoxyfuconojirimycin (competitive inhibition, Ki: 0.00003 mM) [Dumas 1992]; L-1-deoxymannojirimycin (competitive inhibition, Ki: 90 mM) [Dumas 1992]; L-1-deoxyrhamnojirimycin (competitive inhibition, Ki: 1 mM) [Dumas 1992]; L-fucal (competitive inhibition, best inhibitor of glycal compounds tested, Ki: 0.05 mM) [Dumas 1992]; phenol (noncompetitive inhibition, Ki: 112 mM) [Dumas 1992]; (1R,2R,3R,4R,5R)-4-amino-5-methylcyclopentane-1,2,3-triol [Blaser 2000]; (1R,2R,3R,4S,5R)-4-amino-5-methylcyclopentane-1,2,3-triol [Blaser 2000]; (R)-2-aminobutanol [Blaser 2000]; (S)-2-aminobutanol [Blaser 2000]; alpha-L-fuco-N-benzyl aminocyclopentitol [Blaser 2000]; (5R,6R,7R)-6,7-dihydroxy-5-hydroxymethyl-4-azaspiro[2.4]heptane (1 mM, 50% inhibition) [Laroche 2006]; (5R,6S,7S)-6,7-dihydroxy-5-hydroxymethyl-4-azaspiro[2.4]heptane (1 mM, 41% inhibition) [Laroche 2006]; (5S,6R,7R)-6,7-dihydroxy-5-hydroxymethyl-4-azaspiro[2.4]heptane (1 mM, 49% inhibition) [Laroche 2006]; (5S,6R,7S)-6,7-dihydroxy-5-hydroxymethyl-4-azaspiro[2.4]heptane (1 mM, 55% inhibition) [Laroche 2006]; (5S,6R,7S)-6,7-dihydroxy-5-[(1S)-1,2-dihydroxyethyl]-4-azaspiro[2.4]heptane (1 mM,97 inhibition, competitive) [Laroche 2006]; 5-amino-5-deoxy-L-fucose [Dubernet 2006]; L-fuco-nojirimycin (very potent, competitive inhibitor) [Dubernet 2006]; (2S,3R,4S,5S)-2-methyl-5-(phenylamino)pyrrolidine-3,4-diol (inhibitor shares the same absolute configuration as C(2,3,4,5) of alpha-L-fucopyranosides) [Moreno-Clavijo 2009]; (2S,3S,4R,5S)-2-(1H-benzimidazol-2-yl)-5-methylpyrrolidine-3,4-diol (inhibitor shares the same absolute configuration as C(2,3,4,5) of alpha-L-fucopyranosides) [Moreno-Clavijo 2009]
Inhibitors (-) in Bos taurus: (2S,3S,4R,5S)-2-[(biphenyl-4-ylamino)methyl]-5-methylpyrrolidine-3,4-diol (inhibitor shares the same absolute configuration as C(2,3,4,5) of alpha-L-fucopyranosides) [Moreno-Clavijo 2009]
Ki in Bos taurus: 0.00003 mM for L-1-deoxyfuconojirimycin (competitive inhibition) [Dumas 1992]; 0.004-26 mM for 2-(hydroxymethyl)-5-methylpyrrolidine-3,4-diol (competitive or uncompetitive inhibition, depending on conformation) [Dumas 1992]; 0.011 mM for D-1-deoxyrhamnojirimycin (competitive inhibition) [Dumas 1992]; 0.03 mM for D-1-deoxymannojirimycin (competitive inhibition) [Dumas 1992]; 0.05 mM for L-fucal (competitive inhibition, best inhibitor of glycal compounds tested) [Dumas 1992]; 0.053 mM for D-1-deoxytalonojirimycin (competitive inhibition) [Dumas 1992]; 0.09 mM for 4-hydroxy-2-methyltetrahydro-2H-pyran-3-yl acetate (competitive inhibition) [Dumas 1992]; 0.91 mM for 5-(hydroxymethyl)pyrrolidine-2,3,4-triol (competitive inhibition) [Dumas 1992]; 1 mM for L-1-deoxyrhamnojirimycin (competitive inhibition) [Dumas 1992]; 22-83 mM for 2-phenyl-tetrahydro-2H-pyran-3,4-diol (uncompetitive inhibition, depending on conformation) [Dumas 1992]; 23 mM for 2-methyltetrahydro-2H-pyran-3,4-diol (uncompetitive inhibition) [Dumas 1992]; 35 mM for D-fucal (uncompetitive inhibition) [Dumas 1992]; 90 mM for L-1-deoxymannojirimycin (competitive inhibition) [Dumas 1992]; 112 mM for phenol (noncompetitive inhibition) [Dumas 1992]; 0.57 mM for alpha-L-fuco N-benzyl aminocyclopentitol (pH 6.8, 25°C, epididymis) [Blaser 2000]; 0.68 mM for alpha-L-fuco-N-benzyl aminocyclopentitol (pH 6.8, 25°C, kidney) [Blaser 2000]; 12 mM for (1R,2R,3R,4R,5R)-4-amino-5-methylcyclopentane-1,2,3-triol (pH 6.8, 25°C, epididymis) [Blaser 2000]; 15 mM for (1R,2R,3R,4R,5R)-4-amino-5-methylcyclopentane-1,2,3-triol (pH 6.8, 25°C, kidney) [Blaser 2000]; 28 mM for alpha-L-fuco N-benzyl aminocyclopentitol (pH 6.8, 25°C, epididymis) [Blaser 2000]; 28 mM for (1R,2R,3R,4S,5R)-4-amino-5-methylcyclopentane-1,2,3-triol (pH 6.8, 25°C, kidney) [Blaser 2000]; 110 mM for alpha-L-fuco-N-benzyl aminocyclopentitol (pH 6.8, 25°C, kidney) [Blaser 2000]; 125 mM for (S)-2-aminobuthanol (pH 6.8, 25°C, epididymis) [Blaser 2000]; 188 mM for (1R,2R,3R,4S,5R)-4-amino-5-methylcyclopentane-1,2,3-triol (pH 6.8, 25°C, epididymis) [Blaser 2000]; 200 mM for (S)-2-aminobutanol (pH 6.8, 25°C, kidney) [Blaser 2000]; 350 mM for (R)-2-aminobuthanol (pH 6.8, 25°C, epididymis) [Blaser 2000]; 400 mM for (R)-2-aminobutanol (pH 6.8, 25°C, kidney) [Blaser 2000]; 0.0016 mM for (5S,6R,7S)-6,7-dihydroxy-5-[(1S)-1,2-dihydroxyethyl]-4-azaspiro[2.4]heptane [Laroche 2006]; 0.000001 mM for L-fuco-nojirimycin [Dubernet 2006]; 0.000001 mM for 5-amino-5-deoxy-L-fucose [Dubernet 2006]
Ki in Bos taurus: 0.00004 mM for (2S,3S,4R,5S)-2-[(biphenyl-4-ylamino)methyl]-5-methylpyrrolidine-3,4-diol [Moreno-Clavijo 2009]; 0.00008 mM for (2S,3S,4R,5S)-2-(1H-benzimidazol-2-yl)-5-methylpyrrolidine-3,4-diol [Moreno-Clavijo 2009]; 0.000237 mM for (2S,3R,4S,5S)-2-methyl-5-(phenylamino)pyrrolidine-3,4-diol [Moreno-Clavijo 2009]
KM in Bos taurus: 0.22 mM for 4-nitrophenyl-alpha-L-fucopyranoside [Levvy 1961]; 0.33 mM for p-nitrophenyl alpha-L-fucoside (pH 6.8, 25°C, epididymis) [Blaser 2000]; 0.75 mM for p-nitrophenyl alpha-L-fucoside (pH 6.8, 25°C, kidney) [Blaser 2000]
Specific activity in Bos taurus: 0.37 µmol/min/mg [Srivastava 1986]; 0.01 µmol/min/mg (in corpus epididymidis) [Jauhiainen 1986]; 0.013 µmol/min/mg (in spermatozoa) [Jauhiainen 1986]; 0.015 µmol/min/mg (in caput epididymidis) [Jauhiainen 1986]; 0.018 µmol/min/mg (in cauda epididymidis) [Jauhiainen 1986]
Localisation in Bos taurus: extracellular [Srivastava 1986]; extracellular (partly secretory from cauda epididymidis) [Jauhiainen 1986]
Source tissue in Bos taurus: epididymis [Levvy 1961, Blaser 2000]; kidney [Levvy 1961, Dumas 1992, Blaser 2000, Laroche 2006, Dubernet 2006, Moreno-Clavijo 2009, El-Shahawi 2009]; liver [Levvy 1961]; ovary [Levvy 1961]; testis [Levvy 1961]; uterus [Levvy 1961]; seminal plasma [Srivastava 1986, Jauhiainen 1986]; cauda epididymis [Jauhiainen 1986]; epididymis (partly secretory and partly non-secretory bound form) [Jauhiainen 1986]; spermatozoon [Jauhiainen 1986]
Molecular weight in Bos taurus: 200000 Da (isoform GF-2, gel filtration) [Jauhiainen 1986]; 330000 Da (isoform GF-1, gel filtration) [Jauhiainen 1986]
pH optimum in Bos taurus: 6 [Levvy 1961]; 5.3 (isoform GF-1) [Jauhiainen 1986]; 5.3-5.5 (isoform GF-2) [Jauhiainen 1986]
pH stability in Bos taurus: 4.5-6 (stable within) [Levvy 1961]
Thermal stability in Bos taurus: 50 °C (inactivation above, isoform GF-1 more heat stable than GF-2) [Jauhiainen 1986]
Purification in Bos taurus: homogeneous, chromatography techniques [Srivastava 1986]
Application in Bos taurus: analysis (low cost and accurate method for the detection and analytical determination of the activity of enzyme alpha-L-fucosidase. The method is based upon measuring the fluorescence intensity of the complex ion associate of the ion associate of rhodamine-B and the compound 2-chloro-4-nitrophenol at 580 nm in phosphate buffer, pH 5 against the reagent blank. The correlation between the fluorescence activity of the enzyme by the developed procedures and the standard method is positive and highly significant in patients and controls. The developed method is simple and proceeds without practical artifacts compared to the standard method) [El-Shahawi 2009]

Protein in Rattus sp.: studied in [Levvy 1961, Abascal 1998, Aviles 1996, Shoarinejad 1993, Johnson 1990, Opheim 1978, Jain 1977, Opheim 1977, Carlsen 1972]
Natural substrates and products in Rattus sp.: glycopeptide + H2O -> alpha-L-fucose + ? (not active on native glycoproteins) [Opheim 1977]; IgG Fc peptide + H2O -> alpha-L-fucose + ? (human, rabbit, horse) [Carlsen 1972]; IgG L peptide + H2O -> alpha-L-fucose + ? [Carlsen 1972]; LH-beta peptic glycopeptide + H2O -> alpha-L-fucose + ? [Carlsen 1972]
Substrates and products in Rattus sp.: 4-nitrophenyl-alpha-L-fucopyranoside + H2O -> 4-nitrophenol + alpha-L-fucose [Levvy 1961, Jain 1977, Carlsen 1972]; 4-methylumbelliferyl-alpha-L-fucopyranoside + H2O -> 4-methylumbelliferone + alpha-L-fucose [Abascal 1998, Shoarinejad 1993, Johnson 1990]; 4-methylumbelliferyl-alpha-L-fucopyranoside + H2O -> 4-methylumbelliferone + alpha-L-fucose (involved in sperm-egg interactions) [Aviles 1996]; 4-nitrophenyl-alpha-L-fucopyranoside + H2O -> 4-nitrophenol + alpha-L-fucose (can cleave alpha-(1-2)-, alpha-(1-3)- and alpha-(1-4)- fucosyl linkages) [Opheim 1978, Opheim 1977]; IgG Fc peptide + H2O -> alpha-L-fucose + ? (from human, rabbit, horse) [Carlsen 1972]
Inhibitors (-) in Rattus sp.: 4-chloromercuriphenylsulfonic acid (complete inhibition at 0.002 mM) [Opheim 1978]; alpha-L-fucose (competitive inhibition, Ki: 1.6 mM) [Opheim 1978, Opheim 1977]; Cu2+ [Opheim 1978]; Hg2+ [Opheim 1978]; Ni2+ [Opheim 1978]; 4-aminophenyl 1-thio alpha-L-fucoside (weak competitive inhibition, Ki: 1.25 mM) [Jain 1977]; alpha-L-fucose (competitive inhibition, Ki: 0.285 mM) [Jain 1977]; Ag+ (effective inhibition at 5 mM) [Carlsen 1972]; Cd2+ (effective inhibition at 5 mM) [Carlsen 1972]; Cu2+ (effective inhibition at 5 mM) [Carlsen 1972]; Hg2+ (effective inhibition at 5 mM) [Carlsen 1972]; Ni2+ (effective inhibition at 5 mM) [Carlsen 1972]; Pb2+ (effective inhibition at 5 mM) [Carlsen 1972]; Zn-acetate (more than 90% inhibition at 5 mM) [Carlsen 1972]
Ki in Rattus sp.: 1.25 mM for 4-aminophenyl 1-thio alpha-L-fucoside (weak competitive inhibition) [Jain 1977]
KM in Rattus sp.: 0.21 mM for 4-nitrophenyl-alpha-L-fucopyranoside [Levvy 1961]; 0.4 mM for 4-methylumbelliferyl-alpha-L-fucopyranoside [Abascal 1998]; 0.05 mM for 4-methylumbelliferyl-alpha-L-fucopyranoside [Johnson 1990]; 0.19 mM for 4-nitrophenyl-alpha-L-fucopyranoside [Opheim 1978, Opheim 1977]; 0.277 mM for 4-nitrophenyl-alpha-L-fucopyranoside [Jain 1977]
Specific activity in Rattus sp.: 27-28 µmol/min/mg [Opheim 1978, Opheim 1977]; 15.6 µmol/min/mg [Jain 1977]; 12.8 µmol/min/mg [Carlsen 1972]
Localisation in Rattus sp.: plasma membrane [Abascal 1998]; Golgi apparatus [Aviles 1996]; plasma membrane (specifically localized to the convex region of the prinicipal segment of testicular and cauda epididymal sperm heads) [Aviles 1996]; lysosome [Opheim 1978, Opheim 1977]
Source tissue in Rattus sp.: epididymis [Levvy 1961, Jain 1977, Carlsen 1972]; kidney [Levvy 1961]; liver [Levvy 1961, Shoarinejad 1993, Opheim 1978, Opheim 1977]; ovary [Levvy 1961]; prepuce [Levvy 1961]; spleen [Levvy 1961, Shoarinejad 1993]; testis [Levvy 1961]; uterus [Levvy 1961]; semen (two isoforms: A, B, characterized during epididymal maturation) [Abascal 1998]; semen [Aviles 1996]; brain [Shoarinejad 1993]; liver (no activity above pI 7.0) [Johnson 1990]
Post-translational modification in Rattus sp.: glycoprotein (isoform A derived by sialylation of isoform B near the end of epididymal maturation) [Abascal 1998]; glycoprotein [Johnson 1990]; glycoprotein (residues per tetramer: fucose 3.5, mannose 32, galactose 8: glucose 9, glucosamine 32, sialic acid 8) [Opheim 1978, Opheim 1977]; glycoprotein (0.6% carbohydrate per native molecule) [Carlsen 1972]
Subunits in Rattus sp.: tetramer (4 * 55000, SDS-PAGE) [Opheim 1978, Opheim 1977]; tetramer (2 * 60000 + 2 * 2 * 47000, SDS-PAGE) [Carlsen 1972]
Molecular weight in Rattus sp.: 55000 Da (4 * 55000, SDS-PAGE) [Opheim 1978, Opheim 1977]; 217000 Da (sedimentation equilibrium centrifugation) [Opheim 1978, Opheim 1977]; 47000 Da (2 * 60000 + 2 * 2 * 47000, SDS-PAGE) [Carlsen 1972]; 60000 Da (2 * 60000 + 2 * 2 * 47000, SDS-PAGE) [Carlsen 1972]; 210000-220000 Da (sedimentation equilibrium centrifugation) [Carlsen 1972]
pH optimum in Rattus sp.: 6 [Levvy 1961, Johnson 1990]; 7 [Abascal 1998]; 6.9-7.1 [Aviles 1996]; 6.9 [Johnson 1990]; 5.5-5.8 [Opheim 1978]; 5.7-5.9 [Opheim 1977]; 6.3 [Carlsen 1972]
pH range in Rattus sp.: 3-5 (low activity between) [Aviles 1996, Johnson 1990]; 3-5 (appreciable activity between) [Johnson 1990]
pH stability in Rattus sp.: 4.5-6 (stable within) [Levvy 1961]; 4-8 (stable in the presence of 0.05 mg/mg bovine serum albumin, 1 mM 2-mercaptoethanol) [Opheim 1978]
Thermal stability in Rattus sp.: 50 °C (isoform A: 50% inactivation in 1 h, isoform B: 50% inactivation in 10 min) [Abascal 1998]; -20 °C (loss of activity within 1 week) [Aviles 1996]; 25 °C (50% remaining activity after 2 h) [Opheim 1978]
Stability in Rattus sp.: stabilizing effect by addition of 0.05 mM/ml bovine serum albumin, 1 mM 2-mercaptoethanol, 1 mM MgSO4, high protein concentrations required [Opheim 1978, Opheim 1977]
Storage in Rattus sp.: 2-4°C, stable for one month [Aviles 1996]; -20°C, acetate buffer, pH 6.0, 100 mM L-fucose, several months [Opheim 1978]; 4°C, 0.2 M sodium citrate, pH 6.0, 20% polyethylene glycol, 2 months [Jain 1977]
Purification in Rattus sp.: to homogeneity, affinity chromatography [Opheim 1978, Jain 1977, Opheim 1977]; near homogeneity [Carlsen 1972]

References:
[Levvy 1961] Levvy, G.A.; McAllan, A. Mammalian fucosidases. 2. alpha-L-fucosidase (1961), Biochem. J., 80, 435-439.
[Abascal 1998] Abascal, I.; Skalaban, S.R.; Grimm, K.M.; Aviles, M.; Martinez-Menarguez, J.A. Alteration of the isoform composition of plasma-membrane-associated rat sperm alpha-L-fucosidase during late epididymal maturation: Comparative characterization of the acidic and neutral isoforms (1998), Biochem. J., 333, 201-207.
[Aviles 1996] Aviles, M.; Bascal, I.; Martinez-Menarguez, J.A.; Castells, M.T.; Skalaban, S.R.; Ballesta, J.; Alhadeff, J.A. Immunocytochemical localization and biochemical characterization of a novel plasma membrane-associated, neutral pH optimum alpha-L-fucosidase from rat testis and epididymal spermatozoa (1996), Biochem. J., 318, 821-831.
[Shoarinejad 1993] Shoarinejad, F.; Alhadeff, J.A. Rodent tissue alpha-L-fucosidases: analysis of brain and spleen isoforms and characterization of the purified hamster liver enzyme (1993), Comp. Biochem. Physiol. B, 105, 523-528.
[Dumas 1992] Dumas, D.P.; Kajimoto, T.; Liu, K.K.C.; Wong, C.H. Azasugars and glycal inhibitors of alpha-L-fucosidase (1992), Bioorg. Med. Chem. Lett., 2, 33-36.
[Johnson 1990] Johnson, S.W.; Alhadeff, J.A. Isoform, kinetic and immunochemical characterization of rodent liver alpha-L-fucosidases (1990), Comp. Biochem. Physiol. B, 97, 713-717.
[Srivastava 1986] Srivastava, P.N.; Arbtan, K.; Takei, G.H.; Huang, T.T.F.; Yanagimachi, R. alpha-L-Fucosidase from bull seminal plasma: Its purification and acrosome reaction promoting property (1986), Biochem. Biophys. Res. Commun., 137, 1061-1068.
[Jauhiainen 1986] Jauhiainen, A.; Vanha-Perttula, T. alpha-L-fucosidase in the reproductive organs and seminal plasma of the bull (1986), Biochim. Biophys. Acta, 880, 91-95.
[Opheim 1978] Opheim, D.J.; Touster, O. alpha-L-Fucosidase from rat liver lysosomes (1978), Methods Enzymol., 50, 505-510.
[Jain 1977] Jain, R.S.; Binder, R.L.; Levy-Benshimol, A.; Buck, C.A.; Warren, L. Purification of alpha-L-fucosidase from various sources by affinity chromatography (1977), J. Chromatogr., 139, 283-290.
[Opheim 1977] Opheim, D.J.; Touster, O. The purification and characterization of rat liver lysosomal alpha-L-fucosidase (1977), J. Biol. Chem., 252, 739-743.
[Carlsen 1972] Carlsen, R.B.; Pierce, J.G. Purification and properties of an alpha-L-fucosidase from rat epididymis (1972), J. Biol. Chem., 247, 23-32.
[Cobucci-Ponzano 2003a] Cobucci-Ponzano, B.; Trincone, A.; Giordano, A.; Rossi, M.; Moracci, M. Identification of the catalytic nucleophile of the family 29 alpha-L-fucosidase from Sulfolobus solfataricus via chemical rescue of an inactive mutant (2003), Biochemistry, 42, 9525-9531.
[Cobucci-Ponzano 2003b] Cobucci-Ponzano, B.; Trincone, A.; Giordano, A.; Rossi, M.; Moracci, M. Identification of an archaeal alpha-L-fucosidase encoded by an interrupted gene. Production of a functional enzyme by mutations mimicking programmed -1 frameshifting (2003), J. Biol. Chem., 278, 14622-14631.
[Blaser 2000] Blaser, A.; Reymond, J.L. Stereoselective inhibition of alpha-L-fucosidases by N-benzyl aminocyclopentitols (2000), Org. Lett., 2, 1733-1736.
[Rosano 2004] Rosano, C.; Zuccotti, S.; Cobucci-Ponzano, B.; Mazzone, M.; Rossi, M.; Moracci, M.; Petoukhov, M.V.; Svergun, D.I.; Bolognesi, M. Structural characterization of the nonameric assembly of an Archaeal alpha-L-fucosidase by synchroton small angle X-ray scattering (2004), Biochem. Biophys. Res. Commun., 320, 176-182.
[Cobucci-Ponzano 2005] Cobucci-Ponzano, B.; Mazzone, M.; Rossi, M.; Moracci, M. Probing the catalytically essential residues of the alpha-L-fucosidase from the hyperthermophilic archaeon Sulfolobus solfataricus (2005), Biochemistry, 44, 6331-6342.
[Laroche 2006] Laroche, C.; Behr, J.B.; Szymoniak, J.; Bertus, P.; Schuetz, C.; Vogel, P.; Plantier-Royon, R. Spirocyclopropyl pyrrolidines as a new series of alpha-L-fucosidase inhibitors (2006), Bioorg. Med. Chem., 14, 4047-4054.
[Dubernet 2006] Dubernet, M.; Defoin, A.; Tarnus, C. Asymmetric synthesis of the L-fuco-nojirimycin, a nano-molar alpha -L-fucosidase inhibitor (2006), Bioorg. Med. Chem. Lett., 16, 1172-1174.
[Cobucci-Ponzano 2008] Cobucci-Ponzano, B.; Conte, F.; Rossi, M.; Moracci, M. The alpha-L: -fucosidase from Sulfolobus solfataricus (2008), Extremophiles, 12, 61-68.
[Intra 2007] Intra, J.; Perotti, M.E.; Pavesi, G.; Horner, D. Comparative and phylogenetic analysis of alpha-L-fucosidase genes (2007), Gene, 392, 34-46.
[Cobucci-Ponzano 2006] Cobucci-Ponzano, B.; Conte, F.; Benelli, D.; Londei, P.; Flagiello, A.; Monti, M.; Pucci, P.; Rossi, M.; Moracci, M. The gene of an archaeal alpha-L-fucosidase is expressed by translational frameshifting (2006), Nucleic Acids Res., 34, 4258-4268.
[Moreno-Clavijo 2009] Moreno-Clavijo, E.; Carmona, A.T.; Vera-Ayoso, Y.; Moreno-Vargas, A.J.; Bello, C.; Vogel, P.; Robina, I. Synthesis of novel pyrrolidine 3,4-diol derivatives as inhibitors of alpha-L-fucosidases (2009), Org. Biomol. Chem., 7, 1192-1202.
[El-Shahawi 2009] El-Shahawi, M.S.; Othman, A.M.; El-Houseini, M.E.; Nashed, B.; Elsofy, M.S. Spectrofluorimetric method for measuring the activity of the enzyme alpha-L-fucosidase using the ion associate of 2-chloro-4-nitro phenol-rhodamine-B (2009), Talanta, 80, 19-23.